RHEA:88443: hexanoyl-CoA + L-tryptophan = N-(hexanoyl)-L-tryptophan + CoA + H(+)

Left side:
- hexanoyl-CoA [hexanoyl-CoA(4−)]: CHEBI:62620; formula C27H42N7O17P3S, charge -4; SMILES CCCCCC(=O)SCCNC(=O)CCNC(=O)[C@H](O)C(C)(C)COP(=O)([O-])OP(=O)([O-])OC[C@H]1O[C@@H](n2cnc3c(N)ncnc32)[C@H](O)[C@@H]1OP(=O)([O-])[O-]
- L-tryptophan [L-tryptophan zwitterion]: CHEBI:57912; formula C11H12N2O2, charge 0; SMILES [NH3+][C@@H](Cc1c[nH]c2ccccc12)C(=O)[O-]
Right side:
- N-(hexanoyl)-L-tryptophan [N-(hexanoyl)-L-tryptophan(1-)]: CHEBI:747650; formula C17H21N2O3, charge -1
- CoA [coenzyme A(4−)]: CHEBI:57287; formula C21H32N7O16P3S, charge -4; SMILES CC(C)(COP(=O)([O-])OP(=O)([O-])OC[C@H]1O[C@@H](n2cnc3c(N)ncnc32)[C@H](O)[C@@H]1OP(=O)([O-])[O-])[C@@H](O)C(=O)NCCC(=O)NCCS
- H(+) [hydron]: CHEBI:15378; formula H, charge 1; SMILES [H+]
Status: approved, chemically balanced.
Specific form of: a fatty acyl-CoA + L-tryptophan = an N-(fatty acyl)-L-tryptophan + CoA + H(+) (RHEA:88243)

Literature: PMID:41429352
